Organism: Homo sapiens

Ligands in cell-cell communication lists:
1. GABA (made or released through SLC32A1+GAD1): listed by CellPhoneDB v5; Signaling by GABA; ligand-receptor
2. GABA (made or released through SLC32A1+GAD2): listed by CellPhoneDB v5; Signaling by GABA; ligand-receptor
3. GABA (made or released through SLC6A1+GAD1): listed by CellPhoneDB v5; Signaling by GABA; ligand-receptor
4. GABA (made or released through SLC6A1+GAD2): listed by CellPhoneDB v5; Signaling by GABA; ligand-receptor
5. GABA (made or released through SLC6A11+GAD1): listed by CellPhoneDB v5; Signaling by GABA; ligand-receptor
6. GABA (made or released through SLC6A11+GAD2): listed by CellPhoneDB v5; Signaling by GABA; ligand-receptor
7. GABA (made or released through SLC6A12+GAD1): listed by CellPhoneDB v5; Signaling by GABA; ligand-receptor
8. GABA (made or released through SLC6A12+GAD2): listed by CellPhoneDB v5; Signaling by GABA; ligand-receptor
9. GABA (made or released through SLC6A13+GAD1): listed by CellPhoneDB v5; Signaling by GABA; ligand-receptor
10. GABA (made or released through SLC6A13+GAD2): listed by CellPhoneDB v5; Signaling by GABA; ligand-receptor
11. GABA (made or released through SLC6A6+GAD1): listed by CellPhoneDB v5; Signaling by GABA; ligand-receptor
12. GABA (made or released through SLC6A6+GAD2): listed by CellPhoneDB v5; Signaling by GABA; ligand-receptor
13. GABA (made or released through SLC6A8+GAD1): listed by CellPhoneDB v5; Signaling by GABA; ligand-receptor
14. GABA (made or released through SLC6A8+GAD2): listed by CellPhoneDB v5; Signaling by GABA; ligand-receptor
15. GAD1+SLC32A1: listed by OmniPath ligrecextra; PMID 23038269, 34417930
16. GAD1+SLC6A1: listed by OmniPath ligrecextra; PMID 23038269, 34417930
17. GAD1+SLC6A11: listed by OmniPath ligrecextra; PMID 23038269, 34417930
18. GAD1+SLC6A12: listed by OmniPath ligrecextra; PMID 23038269, 34417930
19. GAD1+SLC6A13: listed by OmniPath ligrecextra; PMID 23038269, 34417930
20. GAD1+SLC6A6: listed by OmniPath ligrecextra; PMID 23038269, 34417930
21. GAD1+SLC6A8: listed by OmniPath ligrecextra; PMID 23038269, 34417930
22. GAD2+SLC32A1: listed by OmniPath ligrecextra; PMID 23038269, 34417930
23. GAD2+SLC6A1: listed by OmniPath ligrecextra; PMID 23038269, 34417930
24. GAD2+SLC6A11: listed by OmniPath ligrecextra; PMID 23038269, 34417930
25. GAD2+SLC6A12: listed by OmniPath ligrecextra; PMID 23038269, 34417930
26. GAD2+SLC6A13: listed by OmniPath ligrecextra; PMID 23038269, 34417930
27. GAD2+SLC6A6: listed by OmniPath ligrecextra; PMID 23038269, 34417930
28. GAD2+SLC6A8: listed by OmniPath ligrecextra; PMID 23038269, 34417930
29. SLC32A1+GAD1: listed by CellChatDB v2; GABA-A signalling; non-protein signaling; PMID 34417930, 23038269
30. SLC32A1+GAD2: listed by CellChatDB v2; GABA-A signalling; non-protein signaling; PMID 34417930, 23038269
31. SLC6A1+GAD1: listed by CellChatDB v2; GABA-A signalling; non-protein signaling; PMID 34417930, 23038269
32. SLC6A1+GAD2: listed by CellChatDB v2; GABA-A signalling; non-protein signaling; PMID 34417930, 23038269
33. SLC6A11+GAD1: listed by CellChatDB v2; GABA-A signalling; non-protein signaling; PMID 34417930, 23038269
34. SLC6A11+GAD2: listed by CellChatDB v2; GABA-A signalling; non-protein signaling; PMID 34417930, 23038269
35. SLC6A12+GAD1: listed by CellChatDB v2; GABA-A signalling; non-protein signaling; PMID 34417930, 23038269
36. SLC6A12+GAD2: listed by CellChatDB v2; GABA-A signalling; non-protein signaling; PMID 34417930, 23038269
37. SLC6A13+GAD1: listed by CellChatDB v2; GABA-A signalling; non-protein signaling; PMID 34417930, 23038269
38. SLC6A13+GAD2: listed by CellChatDB v2; GABA-A signalling; non-protein signaling; PMID 34417930, 23038269
39. SLC6A6+GAD1: listed by CellChatDB v2; GABA-A signalling; non-protein signaling; PMID 34417930, 23038269
40. SLC6A6+GAD2: listed by CellChatDB v2; GABA-A signalling; non-protein signaling; PMID 34417930, 23038269
41. SLC6A8+GAD1: listed by CellChatDB v2; GABA-A signalling; non-protein signaling; PMID 34417930, 23038269
42. SLC6A8+GAD2: listed by CellChatDB v2; GABA-A signalling; non-protein signaling; PMID 34417930, 23038269

Receptor: GABRA1+GABRB2+GABRG2